Pathway: L-tryptophan biosynthesis
Organism: Moorella thermoacetica (strain ATCC 39073 / JCM 9320)

Class: Amino-acid biosynthesis

Sub-pathway: L-tryptophan from chorismate
Step 2 of 5: Anthranilate phosphoribosyltransferase, gene trpD (Moth_1340), UniProt Q2RIT6, EC 2.4.2.18
  N-(5-phospho-beta-D-ribosyl)anthranilate + diphosphate = 5-phospho-alpha-D-ribose 1-diphosphate + anthranilate [RHEA:11768]
  Cofactors: Mg(2+)
  Evidence for the pathway: by sequence model
Step 3 of 5: N-(5'-phosphoribosyl)anthranilate isomerase, gene trpF (Moth_1338), UniProt Q2RIT8, EC 5.3.1.24
  N-(5-phospho-beta-D-ribosyl)anthranilate = 1-(2-carboxyphenylamino)-1-deoxy-D-ribulose 5-phosphate [RHEA:21540]
  Evidence for the pathway: by sequence model
